DUOX1 (Homo sapiens): relations recorded in Comparative Toxicogenomics Database
This database curates links between chemicals and genes. Its gene-to-gene pairs are inferred by rule, often only because both genes are linked to the same chemical, so the cited papers may not show a direct effect.

DUOX1 changes the state of CXCL8 [PMID 27427241]; IL6 [PMID 27427241].
DUOX1 has its expression controlled by IL4; PPARA [PMID 19710929]; SFPQ [PMID 32066060]; TGFB1 [PMID 30165855].
DUOX1 is affected by 17beta-estradiol [PMID 30165855]; BKM120 [PMID 36139627]; Glucose [PMID 32942007]; Gold [PMID 28433809]; Resveratrol [PMID 23557933]; S-(1,2-dichlorovinyl)-L-cysteine [PMID 35811015]; Selenium [PMID 19244175]; aflatoxin B1 [PMID 27153756, 31555880]; all-trans-retinoic acid [PMID 16249480]; benzo[a]pyrene [PMID 22316170, 27901495, 31555880]; bisphenol A [PMID 20678512, 25181051]; calcitriol [PMID 21592394]; cerium trichloride [PMID 28954213]; copper(II) sulfate [PMID 29031483]; cyfluthrin [PMID 31330490]; desferrioxamine B [PMID 21703343]; dipotassium bis[mu-tartrato(4-)]diantimonate(2-) trihydrate [PMID 29031483]; formaldehyde [PMID 27905399]; kaempferol [PMID 25177032]; lipopolysaccharide [PMID 35811015]; methapyrilene [PMID 31555880]; nickel atom [PMID 25583101]; paraquat [PMID 21688324, 25177032, 34097952]; pirinixic acid [PMID 19710929]; poly(ethylene imine) [PMID 28433809].
DUOX1 is affected by progesterone [PMID 21540246]; sodium arsenite [PMID 28589171, 29031483, 32066060]; sotorasib [PMID 36139627]; testosterone [PMID 21592394]; titanium dioxide [PMID 30012374, 34973136]; trametinib [PMID 36139627].